TLR3
Organism: Homo sapiens
Protein name: Toll-like receptor 3

Ligands in cell-cell communication lists:
24-Epibrassinolide: listed by MetaLinksDB; metabolite binding; score 360
ADP: listed by MetaLinksDB; metabolite binding; score 934; metabolite activation
Adenosine triphosphate: listed by MetaLinksDB; metabolite binding; score 948; metabolite activation
D-Mannose: listed by MetaLinksDB; metabolite binding; score 800
Glycerol: listed by MetaLinksDB; metabolite binding; score 860
L-Fucose: listed by MetaLinksDB; metabolite binding; score 957
PG(16:0/18:0): listed by MetaLinksDB; metabolite binding; score 586
Polyethylene glycol: listed by MetaLinksDB; metabolite binding; score 413
Sodium: listed by MetaLinksDB; metabolite binding; score 346
Sulfate: listed by MetaLinksDB; metabolite binding; score 824
VCAN (Versican core protein): listed by Cellinker (via LIANA)